Organism: Homo sapiens

Regulation collected from pathway and interaction resources:
- Signalling regulators without a cited paper, each activates [this gene product]: RANBP1, RANBP2, RANGAP1 [Wang]
- Binding partners, no direction known: KPNB1 [HINT, Wang; PMID 35271311, 9102465]; LUC7L2 [HPRD, SPIKE; PMID 16169070]; NUP54 [HINT, HPRD, HuRI; PMID 8707840]; [this gene product] [DIP, HINT, IntAct; PMID 19098896, 12065398, 25416956]; RAN [BioGRID, DIP, HINT, HPRD, IntAct, Lit-BM-17, SPIKE, Wang; PMID 9533885, 19098896, 10228171, 10679025, 15522285, 24855949, 33961781, 35271311, 8757804, 9368653, 9822603, 25416956, 20805321, 16189514]

Intercellular roles and location: ecm, intracellular

Target: NUTF2
Identifier: P61970
Protein name: Nuclear transport factor 2